# Tetraphenylarsonium
KEGG compound C11316

Properties
Formula: C24H20As
Exact mass: 383.0781
Mol weight: 383.3372

Cross-references
CAS: 15912-80-8
PubChem: 13491
ChEBI: 9501
PDB-CCD: TTA[PDBj]
NIKKAJI: J227.549J
